Reaction: 1,6-kestotetraose (MNXM13857) [side 1] = 1,6-kestotetraose (MNXM13857) [side 2]
Mass and charge balanced. Transport between compartments.

The same reaction in each source database:
- ModelSEED: 1,6-kestotetraose [outside] = 1,6-kestotetraose [inside]

Names: RXN0-1683.ce.maizeexp.BIFURCOSE_BIFURCOSE

Source identifiers: ModelSEED rxn28573
MetaNetX MNXR178373
